Pathway figure: M6A is involved in regulating the immune function of innate immune cells neutrophils, macrophages, NK cells and adaptive immune cells T cells and B cells
Paper: N6-methyladenosine (m6A) modification in inflammation: a bibliometric analysis and literature review. Zewen Li, et al. PeerJ. 2024;12(NA). PMC11648684, F11
Candidate Homo sapiens genes, from OCR of the figure and alias matching: ALKBH5, YTHDF2, NLRP13, TNC, WNK1, METTL3, FTO, NOTCH2, METTL14, PREB, CD4

Caption: Neutrophils: METTL3 regulates neutrophil release from the bone marrow to the circulation in a TLR4 signalling-dependent manner through surface expression of CXCR2. ALKBH5 promotes neutrophil migration to the site of infection by increasing the expression of neutrophil migration-promoting molecules CXCR2 and NLRP12, and by decreasing the expression of neutrophil migration-inhibiting molecules PTGER4, TNC and WNK1. the site of infection. Macrophage: METTL3 promotes M1 macrophage polarisation through STAT1 and HDAC5, etc. FTO promotes macrophage polarisation through the NF-κB signalling pathway. YTHDF2 induces M2 macrophage polarisation by inhibiting the expression of p53 and inhibits M1 macrophage polarisation through inhibition of the NF-κB, p38 and JNK signalling pathways. NK cells: FTO inhibits NK cell activation and function by inhibiting SOCS JAK/STAT signalling. YTHDF2 promotes NK cell effector function through the formation of a positive feedback loop of STAT5-YTHDF2. T Cells: METTL3 promotes the differentiation of naïve T cells to Th1 and Th17 cells and inhibits the differentiation of naive T cells to Th1 and Th17 cells by regulating the activity of the SOCS family and mediating the activation of STAT5. Th17 cells and inhibits differentiation to Th2 cells without affecting Treg. In addition, ALKBH5 promotes Jag1/Notch2 signalling and inhibits the expansion of thymic γδ T cells. B cells: METTL14 mediates pro-B cell proliferation and cell volume increase while regulating the transformation of large pre-B cells to small pre-B cells. In addition, METTL14 has a crucial role in GC B-cell responses. METTL3 mainly affects the ability of GC B cells to mount an effective immune response, whereas it has no significant effect on B-cell development. Created with BioRender.com
